Curated chemical-gene interactions, Comparative Toxicogenomics Database
Organism: Mus musculus

The compound results in increased expression of mRNA:
- Cyp1a1, Cyp1b1 (PMID 12117779)

Interactions in context:
- the compound inhibits the reaction [Tetrachlorodibenzodioxin binds to AHR protein] (PMID 3005314)
- AHR affects the susceptibility to the compound (PMID 12117779)
- the compound inhibits the reaction [EGF protein binds to EGFR protein] (PMID 6309801)

Compound: 6-chrysenamine (MeSH C100101)
